Pathway figure: HER2 activation
Paper: Resistance to Trastuzumab in Breast Cancer. Paula R. Pohlmann, et al. Clin Cancer Res. ;15(24):7479-7491. PMC3471537, Fig. 1
Candidate Homo sapiens genes, from OCR of the figure and alias matching: EGFR, PTEN, PDK1, GRB2

Caption: HER2 activation. A, receptor dimerization is required for HER2 function (). In the absence of a ligand, EGFR (represented in blue), HER3, and HER4 assume a tethered conformation. In tethered receptors the dimerization site from extracellular domain II is hidden by intramolecular interactions between domains II and IV. Growth factors alter the conformation of these receptors by binding simultaneously to two sites on extracellular domain domains: I and III (). HER2 (represented in purple) occurs in an open position and is naturally ready for dimerization. Although no ligand has been identified for HER2 (), the receptor may become activated by homodimerization (HER2/HER2 pair) or heterodimerization (represented in figure by EGFR/HER2 and HER2/HER3 dimers). The role of HER4 in oncogenesis is less defined (HER2/HER4 dimer not represented). The activation of the HER2 receptor triggers a number of downstream signaling steps through cytoplasm and nucleus, culminating with increased cell growth, survival, and motility (for reviews see refs. , –). B, activation of PI3K/Akt pathway is one of the most studied processes involved with HER2 activation. PI3K is composed of an 85-kDa regulatory subunit and a 110-kDa catalytic subunit, stably bound to each other and inactive in quiescent cells. Upon activation by the TKs from HER2, p85 binding to the receptor TKs relieves p110α catalytic unit to relocate at the plasma membrane. There p110α phosphorylates and converts phosphatidylinositol (,)-bisphosphate (PIP2) into phosphatidylinositol (,,)-triphosphate (PIP3). PIP3 acts as a docking site for pleckstrin homology (PH)-containing proteins, such as Akt and phosphatidylinositol-dependent kinase 1 (PDK1). At the membrane, Akt bound to PIP3 becomes phosphorylated at threonine 308 and serine 473. PDK1 also contributes with Akt activation. Activated Akt activates mTOR and has several other intracellular effects, including interaction with transcription factors, metabolic pathways, apoptosis, and angiogenesis, resulting in cell proliferation, invasion, and survival (). PIP3 in turn is dephosphorylated back to PIP2 by PTEN. PTEN is therefore a negative regulator of PI3K/Akt signaling and functions as a tumor suppressor. C, the RAS/Raf/MAPK signaling cascade is also triggered by HER2 activation. Growth Factor Receptor-Bound Protein 2 (GRB2) is an adaptor protein that contains one Src Homology 2 (SH2) domain, which recognizes the tyrosine-phosphorylated sites on the activated receptor for binding. GRB2 binds to the guanine nucleotide exchange factor Son of Sevenless (SOS) by one of its SH3 domains. When the GRB2/SOS complex docks to the activated receptor, SOS becomes activated and removes guanosine diphosphate (GDP) from inactive RAS. Free RAS can then bind guanosine-5′-triphosphate (GTP) and become active. RAS/GTP binds efficiently to Raf-1 (MAP3K), which becomes activated. Raf-1 can then activate MEK1 (MAP2K1) and MEK2 (MAP2K2), which are essential signaling nodes downstream RAS and Raf-1. MEK phosphorylates and activates the extracellular signal-regulated kinase (ERK) 1 and ERK2. Activation of ERK results in a broad spectrum of effects relevant to the cell physiology, including cell cycle control, differentiation, and migration, as well as apoptosis and angiogenesis.
